A KEGG ortholog group

The ortholog described above: chondroadherin-like protein
KEGG ortholog K25758
Symbol: CHADL

## Genes in model organisms
  Homo sapiens (human): CHADL
